MIBiG BGC0001191: A-102395

Organism: Amycolatopsis sp. SANK 60206 (NCBI taxon 1642649)
Biosynthetic class: other
Locus: KP995196.1, positions 21328-37853
Annotation: completeness unknown, quality questionable, entry retired (validation failed).

Compounds
- A-102395: also called 4-dihydro-2H-pyran-6-carbonyl]amino]phenyl]-2, 4-dihydroxy-3, 4-dioxopyrimidin-1-yl)-4-hydroxy-3-methoxyoxolan-2-yl]-2-oxoethoxy]-3, CHEBI:218961, 2-[[(E)-3-[[3-[4-[[2-[2-amino-1-[5-(2, 3-dihydroxypropanoyl]amino]prop-2-enoyl]amino]acetic acid; C31H36N6O17, 764.2137 Da; SMILES COC1C(C(OC1C(C(=O)N)OC2C(C(C=C(O2)C(=O)NC3=CC=C(C=C3)C(C(C(=O)NC=CC(=O)NCC(=O)O)O)O)O)O)N4C=CC(=O)NC4=O)O; bioactivity: inhibitor at 11.0 nanomolar; structure evidence: NMR [doi:10.1038/ja.2007.88]; database ids chebi:218961

Genes, in cluster order
- cpr17 (AKC92629.1; 305 aa, - strand): capuramycin 3''-phosphotransferase. predicted role: biosynthetic, additional; domains APH
- cpr18 (AKC92630.1; 331 aa, + strand): Fe(II)-dependent 2-oxoglutarate dioxygenase. predicted role: biosynthetic; domains CAS
- cpr19 (AKC92631.1; 275 aa, - strand): 2-oxoglutarate:UMP dioxygenase
- cpr20 (AKC92632.1; 317 aa, - strand): putative 3-ketoreductase. predicted role: biosynthetic, additional
- cpr21 (AKC92633.1; 457 aa, - strand): putative 2,3-dehydratase
- cpr22 (AKC92634.1; 313 aa, - strand): putative 4-epimerase. predicted role: biosynthetic, additional
- cpr23 (AKC92635.1; 378 aa, - strand): putative SelA-related PLP-dependent aminotransferase
- cpr24 (AKC92636.1; 384 aa, - strand): putative glycosyltransferase
- cpr25 (AKC92637.1; 412 aa, - strand): L-Thr:uridine-5'-aldehyde transaldolase
- cpr26 (AKC92638.1; 87 aa, + strand): putative pyrophosphatase
- cpr27 (AKC92639.1; 260 aa, + strand): putative carboxyl methyltransferase. predicted role: biosynthetic, additional
- cpr28 (AKC92640.1; 774 aa, + strand): putative CO dehydrogenase subunit. predicted role: biosynthetic, additional
- cpr29 (AKC92641.1; 244 aa, + strand): putative O-methyltransferase
- cpr30 (AKC92642.1; 165 aa, + strand): putative CO dehydrogenase subunit
- cpr31 (AKC92643.1; 289 aa, + strand): putative CO dehydrogenase subunit
- cpr17
- cpr18
- cpr19
- cpr20
- cpr21
- cpr22
- cpr23
- cpr24
- cpr25
- cpr26
- cpr27
- cpr28
- cpr29
- cpr30
- cpr31

References: PMID 25855790, doi:10.1038/ja.2007.88